One subsystem of Recon3D flux-consistent model, a genome-scale metabolic model of Homo sapiens, version 3.01: 8 reactions and 25 genes.

1. Leukotriene-C4 Synthase, EC 4.4.1.20
   Leukotriene A4 + Reduced Glutathione -> Leukotriene C4  (cytosol)
   Genes: LTC4S
   Evidence: PMID 8052639, 7937884

2. Gamma-Glutamyltransferase, EC 2.3.2.2
   H+ + Leukotriene C4 -> Leukotriene D4 + 5-L-Gamma-Glutamyl Amino Acid  (extracellular space)
   Genes: GGT5 or GGT1 or GGT7 or GGT6 or GGT3P
   Evidence: PMID 6122208

3. Membrane Dipeptidase, EC 3.4.13.19
   H2O + Leukotriene D4 -> Glycine + Leukotriene E4  (extracellular space)
   Genes: DPEP1 or DPEP3 or DPEP2
   Evidence: PMID 3563417, 6293969

4. Carbonyl Reductase (NADPH), EC 1.1.1.184
   NADP+ + Leukotriene B4 -> H+ + NADPH + 12-Oxo-Leukotriene B4  (mitochondrion)
   Genes: DHRS4 or CBR1 or CBR3
   Evidence: PMID 7929234, 1326548

5. Leukotriene-B4 20-Monooxygenase, EC 1.14.13.30
   Oxygen + H+ + NADPH + Leukotriene B4 -> H2O + NADP+ + W-Hydroxyl Leukotriene B4  (cytosol)
   Genes: CYP4F11 or CYP4F22 or CYP4F2 or CYP4F8 or CYP4F3

6. Alcohol Dehydrogenase, EC 1.1.1.1
   NAD+ + W-Hydroxyl Leukotriene B4 <-> H+ + NADH + 20-Oxo-Leukotriene B4  (cytosol)
   Genes: ADHFE1 or ADH6 or ADH1A or ADH7 or ADH1B or ADH5 or ADH4 or ADH1C
   Evidence: PMID 9862787, 11368003, 9799565

7. Leukotriene-B4 20-Monooxygenase, EC 1.14.13.30
   Oxygen + H+ + NADPH + Leukotriene B4 -> H2O + NADP+ + W-Hydroxyl Leukotriene B4  (mitochondrion)
   Genes: CYP4F11 or CYP4F22 or CYP4F2 or CYP4F8 or CYP4F3

8. Carbonyl Reductase (NADPH), EC 1.1.1.184
   NADP+ + 10,11-Dihydro-12-Epi-Leukotriene B4 <-> H+ + NADPH + 10,11-Dihydro-12-Oxo-Ltb4  (cytosol)
   Genes: DHRS4 or CBR1 or CBR3

Genes: LTC4S, GGT5, GGT1, GGT7, GGT6, GGT3P, DPEP1, DPEP3, DPEP2, DHRS4, CBR1, CBR3, CYP4F11, CYP4F22, CYP4F2, CYP4F8, CYP4F3, ADHFE1, ADH6, ADH1A, ADH7, ADH1B, ADH5, ADH4, ADH1C

Subsystem: Leukotriene metabolism